MNXR170688: ATP:rifampicin, water 21-O-phosphotransferase

Reaction: 2 H(+) + AMP + 21-phosphorifampicin + phosphate = ATP + rifampicin + H2O
Mass and charge balanced.
Compounds:
- H(+) (MNXM1; mnx:PROTON), H, charge 1, SMILES [H+]
- AMP (MNXM728294; chebi:456215), C10H12N5O7P, charge -2, SMILES NC1=NC=NC2=C1N=CN2[C@@H]1O[C@H](COP(=O)([O-])[O-])[C@@H](O)[C@H]1O
- 21-phosphorifampicin (MNXM746104; chebi:140195), C43H57N4O15P, charge -2, SMILES CO[C@H]1/C=C/O[C@@]2(C)OC3=C(C)C([O-])=C4C(O)=C(NC(=O)/C(C)=C\C=C\[C@H](C)[C@H](OP(=O)([O-])[O-])[C@@H](C)[C@@H](O)[C@@H](C)[C@H](OC(C)=O)[C@@H]1C)C(/C=N/N1CC[NH+](C)CC1)=C(O)C4=C3C2=O
- phosphate (MNXM9; chebi:43474), HO4P, charge -2, SMILES [H]OP(=O)([O-])[O-]
- ATP (MNXM3; chebi:30616), C10H12N5O13P3, charge -4, SMILES NC1=NC=NC2=C1N=CN2[C@@H]1O[C@H](COP(=O)([O-])OP(=O)([O-])OP(=O)([O-])[O-])[C@@H](O)[C@H]1O
- rifampicin (MNXM740424; chebi:71365), C43H58N4O12, charge 0, SMILES CO[C@H]1/C=C/O[C@@]2(C)OC3=C(C)C([O-])=C4C(O)=C(NC(=O)/C(C)=C\C=C\[C@H](C)[C@H](O)[C@@H](C)[C@@H](O)[C@@H](C)[C@H](OC(C)=O)[C@@H]1C)C(/C=N/N1CC[NH+](C)CC1)=C(O)C4=C3C2=O
- H2O (WATER; mnx:WATER), H2O, charge 0, SMILES [H]O[H]
EC numbers: 2.7.9.6 (rifampicin phosphotransferase)

The same reaction in each source database:
- KEGG R11964 (ATP:rifampicin, water 21-O-phosphotransferase): ATP + Rifampicin + H2O <=> AMP + 21-Phosphorifampicin + Orthophosphate
- MetaCyc RXN-18733: rifampicin + ATP + H2O => 21-phosphorifampicin + AMP + phosphate + 2 H+
- Rhea 56304: rifampicin + ATP + H2O = 21-phosphorifampicin + AMP + phosphate + 2 H(+)
- ModelSEED rxn43156: H2O + ATP + 3-[(4-methylpiperazin-1-yl)iminomethyl]rifamycin = Phosphate + AMP + 2 H+ + 21-phosphorifampicin
